Reaction: 1,2-Diacyl-sn-glycerol(14:0/20:4(5Z,8Z,11Z,14Z)) (MNXM1091507) + Phosphatidylcholine(22:6(4Z,7Z,10Z,13Z,16Z,19Z)/16:1(9Z)) (MNXM1093811) = 1-22:6(4Z,7Z,10Z,13Z,16Z,19Z)-2-lysophosphatidylcholine (MNXM1091655) + Triacylglycerol (14:0/20:4(5Z,8Z,11Z,14Z)/16:1(9Z)) (MNXM1094161)
Not balanced or not checked.

The same reaction in each source database:
- BiGG: 1-22:6(4Z,7Z,10Z,13Z,16Z,19Z)-2-lysophosphatidylcholine + Triacylglycerol (14:0/20:4(5Z,8Z,11Z,14Z)/16:1(9Z)) = Phosphatidylcholine(22:6(4Z,7Z,10Z,13Z,16Z,19Z)/16:1(9Z)) + 1,2-Diacyl-sn-glycerol(14:0/20:4(5Z,8Z,11Z,14Z))

Names: Phospholipid: diacylglycerol acyltransferase (14:0/20:4(5Z,8Z,11Z,14Z)/16:1(9Z))

Source identifiers: BiGG PLDAGAT_MYRS_ARA_HDE_PC_7_c
MetaNetX MNXR161586
